MNXR204498: reaction in the MetaNetX namespace

Reaction: (S)-carnitine + propanoyl-CoA = O-propanoyl-(R)-carnitine + CoA
Mass and charge balanced.
Compounds:
- (S)-carnitine (MNXM1105736; chebi:11060), C7H15NO3, charge 0, SMILES C[N+](C)(C)C[C@@H](O)CC(=O)[O-]
- propanoyl-CoA (MNXM1364266; chebi:57392), C24H36N7O17P3S, charge -4, SMILES CCC(=O)SCCNC(=O)CCNC(=O)[C@H](O)C(C)(C)COP(=O)([O-])OP(=O)([O-])OC[C@H]1O[C@@H](N2C=NC3=C2N=CN=C3N)[C@H](O)[C@@H]1OP(=O)([O-])[O-]
- O-propanoyl-(R)-carnitine (MNXM1105887; chebi:53210), C10H19NO4, charge 0, SMILES CCC(=O)O[C@H](CC(=O)[O-])C[N+](C)(C)C
- CoA (MNXM727276; chebi:57287), C21H32N7O16P3S, charge -4, SMILES CC(C)(COP(=O)([O-])OP(=O)([O-])OC[C@H]1O[C@@H](N2C=NC3=C2N=CN=C3N)[C@H](O)[C@@H]1OP(=O)([O-])[O-])[C@@H](O)C(=O)NCCC(=O)NCCS

The same reaction in each source database:
- VMH C30CPT1: Propanoyl-CoA + L-Carnitine => Coenzyme A + propionyl-carnitine
- VMH CSNAT2m: Coenzyme A + propionyl-carnitine => Propanoyl-CoA + L-Carnitine
- VMH CSNAT3x: L-Carnitine + Propanoyl-CoA => Coenzyme A + propionyl-carnitine
